NKX2-6 (Homo sapiens): relations recorded in Comparative Toxicogenomics Database

NKX2-6 is affected by 4,4'-sulfonyldiphenol [PMID 31601247]; Arsenic [PMID 21291286]; aflatoxin B1 [PMID 27153756]; benzo[a]pyrene [PMID 27901495]; cadmium atom [PMID 35301059]; lead(0) [PMID 31636367]; triclosan [PMID 30510588].